MNXR168403: 25S rRNA (adenine(645)-N(1))-methyltransferase

Reaction: adenosine(645) in 25S rRNA (MNXM1090211) + S-adenosyl-L-methionine (MNXM1363767) = N(1)-methyladenosine(645) in 25S rRNA (MNXM1090212) + S-adenosyl-L-homocysteine (MNXM1102167)
Not balanced or not checked.
Compounds:
- adenosine(645) in 25S rRNA (MNXM1090211; rheaG:10695)
- S-adenosyl-L-methionine (MNXM1363767; chebi:59789), C15H23N6O5S, charge 1, SMILES C[S+](CC[C@H]([NH3+])C(=O)[O-])C[C@H]1O[C@@H](N2C=NC3=C2N=CN=C3N)[C@H](O)[C@@H]1O
- N(1)-methyladenosine(645) in 25S rRNA (MNXM1090212; rheaG:10696)
- S-adenosyl-L-homocysteine (MNXM1102167; chebi:57856), C14H20N6O5S, charge 0, SMILES NC1=NC=NC2=C1N=CN2[C@@H]1O[C@H](CSCC[C@H]([NH3+])C(=O)[O-])[C@@H](O)[C@H]1O
EC numbers: 2.1.1.287 (25S rRNA (adenine(645)-N(1))-methyltransferase)

The same reaction in each source database:
- Rhea 43792: adenosine(645) in 25S rRNA + S-adenosyl-L-methionine = N(1)-methyladenosine(645) in 25S rRNA + S-adenosyl-L-homocysteine + H(+)
